One carbon pool by folate; rn00970 Aminoacyl-tRNA biosynthesis in Acinetobacter baumannii ATCC 19606 = CIP 70.34 = JCM 6841
Subsystem of Curated model of A. baumannii ATCC 19606 (BioModels MODEL2406250008), a genome-scale metabolic model of Acinetobacter baumannii ATCC 19606 = CIP 70.34 = JCM 6841. It holds 1 reaction and 1 gene.

reaction | equation | compartment | EC | gene rule | PMID
10-Formyltetrahydrofolate:L-methionyl-tRNA N-formyltransferase | L-Methionyl-tRNA + 10-Formyltetrahydrofolate -> Tetrahydrofolate + N-Formylmethionyl-tRNA | cytoplasm | 2.1.2.9 | PROKKA_01353 | -